Functional roles, each with the reactions it catalyses.

L-sorbose 1-phosphate reductase (EC 1.1.1.-)
  NADPH + H+ + L-Sorbose 1P <=> NADP + D-glucitol 6-phosphate (rxn02313)
Sorbitol-6-phosphate 2-dehydrogenase (EC 1.1.1.140)
  NAD + D-glucitol 6-phosphate <=> NADH + H+ + D-fructose-6-phosphate (rxn03886)
Sorbitol dehydrogenase (EC 1.1.1.14)
  NAD + Sorbitol <=> NADH + H+ + D-Fructose (rxn00634)
Glucitol/sorbitol-specific transport protein gutA
  H+ [outside] + Sorbitol [outside] <=> H+ [inside] + Sorbitol [inside] (rxn05648)
  D-Gulitol [outside] <=> D-Gulitol [inside] (rxn09661)
PTS system, glucitol/sorbitol-specific IIA component (EC 2.7.1.69)
  Phosphoenolpyruvate [inside] + Sorbitol [outside] => Pyruvate [inside] + D-glucitol 6-phosphate [inside] (rxn10184)
PTS system, glucitol/sorbitol-specific IIB component and second of two IIC components (EC 2.7.1.69)
  Phosphoenolpyruvate [inside] + Sorbitol [outside] => Pyruvate [inside] + D-glucitol 6-phosphate [inside] (rxn10184)
PTS system, glucitol/sorbitol-specific IIC component (EC 2.7.1.69)
  Phosphoenolpyruvate [inside] + Sorbitol [outside] => Pyruvate [inside] + D-glucitol 6-phosphate [inside] (rxn10184)

The SEED subsystem above is D-Sorbitol(D-Glucitol) and L-Sorbose Utilization.
Class: Carbohydrates > Monosaccharides